BW B70C
Rattus norvegicus, Comparative Toxicogenomics Database, MeSH C080871

Effects on cell and tissue processes:
- BW B70C inhibits the reaction [[ferrous chloride co-treated with Ascorbic Acid] results in increased lipid oxidation], in Brain, Subcellular Fractions (PMID 23238474)
- BW B70C inhibits the reaction [[[ferrous chloride co-treated with Ascorbic Acid] results in increased lipid oxidation] which results in increased abundance of Thiobarbituric Acid Reactive Substances], in Brain, Subcellular Fractions (PMID 23238474)
- BW B70C inhibits the reaction [[ferrous chloride co-treated with Ascorbic Acid] results in increased protein oxidation], in Brain, Subcellular Fractions (PMID 23238474)
